Tshz2 (MGI:MGI:2153084)
GO-CAM causal activity model. Organism: Mus musculus.

Annotated activities:
- Tshz2 acts causally upstream of or within regulation of gene expression [mutant phenotype: PMID 20615956]